Relations of Homo sapiens ALPI in Comparative Toxicogenomics Database, through Pathway Commons

ALPI is affected by 17beta-estradiol [PMID 23019147]; 2-(2-amino-3-methoxyphenyl)chromen-4-one [PMID 16598758]; 5,6,7,8-tetrahydrofolic acid [PMID 16598758]; L-ascorbic acid [PMID 17639512]; Lasiocarpine [PMID 32234424]; N,N-diethyl-m-toluamide [PMID 27091632]; adenosine [PMID 16598758]; aflatoxin B1 [PMID 32234424]; atrazine [PMID 22378314]; benzo[a]pyrene [PMID 27901495, 32234424]; bisphenol A [PMID 31601247]; cadmium atom [PMID 23806787]; colforsin daropate hydrochloride [PMID 16598758]; coumarin [PMID 35688186]; cycloheximide [PMID 20362602]; deoxynivalenol [PMID 20362602]; fipronil [PMID 27091632]; formaldehyde [PMID 27905399]; genistein [PMID 23019147]; hypoxanthine [PMID 16598758]; kojic acid [PMID 16595896]; lead(0) [PMID 23806787]; methotrexate [PMID 16598758]; microcystin-LR [PMID 29518473]; quercetin [PMID 17639512].
ALPI is affected by sodium arsenite [PMID 12388181, 29301061]; sulforaphane [PMID 31838189]; thymidine [PMID 16598758]; valproic acid [PMID 29154799]; wortmannin [PMID 16598758].